SDS (serine dehydratase)
Signalling relations curated in SPIKE. Organism: Homo sapiens.

- Interacts with: KIR3DL1 (Y2H) [PMID 18624398]; IKBKE (IP) [PMID 17353931]; SDS (Y2H) [PMID 16189514]; SDS (Y2H) [PMID 16189514]; SPNS1 [PMID 12815463]; TUBGCP4 (Y2H) [PMID 19060904]; SDHB [PMID 19688755]